ROX1 regulon (part 1 of 4)
Saccharomyces cerevisiae S288c, YEASTRACT+

Systematic name: YPR065W
Product: Rox1p
Targets: 5140 genes: 429 with DNA binding evidence, 5047 with expression evidence, 336 with both
Sign: positive means that the factor raises the gene's expression

EMSA (direct evidence; Kastaniotis 2000, PMID 10982825). Strain S288c. Condition: in vitro. Genes bound (1):
ANB1

lacZ - wt vs mutant promoter sequence (direct evidence; Unnikrishnan 2003, PMID 12697770). Strain S288c. Condition: SD medium stationary phase. Genes negatively regulated (1):
GSY1

ChIP (direct evidence; Mennella 2003, PMID 14665463). Strain S288c. Condition: Hypoxia. Genes bound (2):
HEM13, ANB1

DNA footprinting (direct evidence; Kolaczkowski 2004, PMID 15302821). Strain SEY6210. Condition: in vitro. Genes bound (1):
LAC1

EMSA (direct evidence; Klinkenberg 2005, PMID 15821125). Strain S288c. Condition: in vitro. Genes bound (1):
HEM13

Chip-on-chip (direct evidence; Workman 2006, PMID 16709784). Strain S288c. Genes bound (4):
XBP1, SGA1, FLO11, MRS1

lacZ - wt vs mutant promoter sequence (direct evidence; Turi 1992, PMID 1730736). Strain S288c. Genes bound (1):
CPR1

ChIP (direct evidence; Castro-Prego 2009, PMID 19807692). Strain S288c. Condition: Hypoxia. Genes bound (2):
IXR1, ROX1

EMSA (direct evidence; Torres 2012, PMID 22310389). Strain S288c. Condition: 50 µM cadmium. Genes bound (1):
YCF1

lacZ - wt vs mutant promoter sequence (direct evidence; Lowry 1990, PMID 2233724). Strain S288c. Condition: YPD medium; mid-log phase. Genes negatively regulated (3):
HEM13, CYC7, COX5B

ChIP (direct evidence; Liu 2013, PMID 22703342). Strain S288c. Condition: YPD medium + H2O2. Genes bound (2):
CYC7, COX5B

ChIP (direct evidence; Liu 2013, PMID 22703342). Strain S288c. Condition: YPD medium + menadione. Genes bound (1):
CYC7

RT-PCR - wt vs mutant promoter sequence (direct evidence; Caetano 2015, PMID 26063801). Strain S288c. Condition: SC medium 25 microM CdCl2. Genes negatively regulated (1):
FET4

lacZ - wt vs mutant promoter sequence (direct evidence; Sabová 1993, PMID 8477727). Strain S288c. Condition: SM medium; mid-log phase. Genes negatively regulated (1):
AAC3

lacZ - wt vs mutant promoter sequence (direct evidence; Amillet 1995, PMID 8593679). Strain S288c. Condition: Anaerobiosis. Genes positively regulated (1):
HEM13

lacZ - wt vs mutant promoter sequence (direct evidence; Amillet 1996, PMID 8798700). Strain S288c. Condition: log-phase cells grown in Synthetic glucose minimal medium (SD) in aerobiosis. Genes negatively regulated (1):
HEM13

Chip-on-chip (direct evidence; Lee 2002, PMID 12399584). Strain S288c. Condition: YPD medium; mid-log phase. Genes bound (100):
SLM5, BUD31, SSK22, SOR2, HXT15, VMA1, NOP14, NPC2, YDR042C, RAD55, SED1, NVJ3, MSS116, UME6, MSS4, YAP6, VPS74, FRQ1, APT2, RPL27B, DLD3, PRB1, POL5, IES6, GLC3,
TMA20, ACA1, THO1, DSD1, MRM2, RPL1B, COQ8, PDR1, COG7, TOS2, YHB1, GND2, TIM10, PFS1, EGD2, MDM31, RPI1, YIL102C, YIL100W, SGA1, YIL014C-A, YIR020C, YJL220W, DAS1, RPA34,
PAM16, IME1, AIM25, YJR157W, HXT16, SOR1, PRI2, SIR1, SMF3, BUD20, YLR287C, IMD4, SPC2, SOK2, SPO20, YMR135W-A, FET4, EGT2, PCL1, IMA2, HXT11, RPS19A, STI1, GLO4, GAC1,
ODC2, IRC13, YOR314W, SFG1, CMR3, RPN7, TPD3, KTD1, PET9, YBL029W, YAR009C, SNR190, SNR47, SNR54, SNR57, SNR6, YNCB0016W, YNCJ0012W, YNCD0021C, YNCE0018W, YNCG0011W, YNCJ0018W, YNCG0046W, YNCG0009C, YNCJ0019C

Chip-on-chip (direct evidence; Harbison 2004, PMID 15343339). Strain S288c. Genes bound (60):
AMN1, OM14, GIT1, YCR102C, ADH7, AAD3, CLB3, YDR543C, YDR544C, YRF1-1, ALD5, TOG1, PUG1, PRP31, ECL1, YHK8, MSR1, VHR1, YIL014C-A, VTC4, KTI12, HAP4, YLL065W, YLR463C, YLR465C,
YRF1-5, YMR103C, SWP1, IMP1, YIM2, YIM1, RNT1, YMR315W, YRF1-6, YNL338W, YNL337W, YNL134C, IDH1, NCE103, PEX11, PSF3, REX4, AVO1, ATP19, HMS1, YOR318C, HSH49, DIP5, ROX1, YPR126C,
YPR127W, ARR2, ARR3, CDC19, YBL113C, YBL112C, YBL111C, YBL109W, TAT1, TDH1

Chip-on-chip (direct evidence; Harbison 2004, PMID 15343339). Strain S288c. Condition: YPD medium; mid-log phase. Genes bound (67):
YCR064C, HCM1, SOR2, HXT15, YDR042C, SED1, YAP6, APT2, YDR442W, DSF1, POL5, UTR2, TMA20, MTO1, ADE57, MRM2, RPL1B, PCL10, PDR1, ERG4, COG7, ASN2, TOS2, GND2, PFS1,
EGD2, MDM31, VHS2, RPI1, SGA1, YIL014C-A, YIR020C, IMA4, HXT9, RPA34, AIM25, HXT16, SOR1, ISA1, NUP188, CAC2, COG8, IMD4, SPC2, BUD22, SPO20, GID8, GAT2, FET4, PHO23,
IMA2, HXT11, RPS19A, MIM1, CUE5, DSC3, DFR1, SFG1, USV1, SPO19, RPA135, CMR3, GLD1, YAR068W, YBL029W, SDH9, YAR009C

ChIP-exo (direct evidence; Rossi 2021, PMID 33692541). Strain BY4741. Condition: YPD medium, 25.C. Genes bound (259):
YAL064W, TEF2, RPS6B, RPS9B, PGK1, YCR025C, RPS14A, SOR2, HXT15, SSB1, PRR2, RPL35A, RPL35B, GAL3, SNQ2, RPL4B, ENA5, ENA2, ENA1, NRG1, TPI1, RPS13, RAD55, SED1, YAP6,
SWM1, GIC2, YRA1, EFT2, PDR15, APT2, SSN2, YHP1, PPN1, TRS31, AGE1, API2, SNA2, PRB1, GLY1, IES6, UTR2, ANP1, UTR5, HYP2, GCN4, YEL008W, MIT1, TIR1, ARB1,
PHM8, SPO73, SER3, RPS8B, LSM5, YER158C, STE2, GAT1, MDJ1, YFL015C, HSP12, RPL2A, CDC55, RPS26A, RPL1B, RPS2, RPL28, MMS2, RPL7A, PMA1, BRP1, CAX4, ERG25, YGR067C, ART5,
RPL11B, CLB1, RPS23A, TPO2, TDH3, YGR210C, ZPR1, ENO1, SCW4, RPL8A, WSC4, RPL14B, ERG11, ERC1, RPL42B, ENO2, CTR2, RPS4B, IMA3, CSS1, POG1, RHO3, PRM5, SGA1, RGI2,
VHR1, RPL2B, HXT9, RPS14B, HSP150, CIS3, DAS1, SET4, PAM16, YJL027C, TDH2, ANB1, RPS5, EFM3, RPS4A, YJR146W, HMS2, HXT16, SOR1, MNN4, PTK1, GPM1, MCR1, YKL097C, CWP2,
TEF4, FBA1, MMO1, PHD1, RPL14A, YKR041W, UTH1, ESL2, PCK1, TPO1, ISA1, SSA2, ADE16, RPL15A, PDC1, RPL10, FMP25, AHP1, CCW12, HOG1, SLS1, RRN5, YLR156W, YLR159W, YLR161W,
YLR162W, RPS31, YEF3, RSO55, CTS1, YLR287C, ECM38, EXG1, ACO1, RPP0, FKS1, ILV5, DIF1, CAR2, PHO84, HXT2, BUD22, SOK2, AAC1, NAT4, MOT3, ASC1, GID8, GAT2, YMR320W,
RPL18B, PCL1, SSB2, RPS3, RPL42A, YNL146W, MFA2, CYB5, LEU4, RPL9B, HHT2, RCF2, HXT17, MAN2, HXT11, HPF1, RPL18A, ZEO1, MHF1, ADH1, YOL085C, PHM7, MAM3, TIR2, CIN5,
YOR029W, HMS1, GLO4, RPL3, RGS2, EFT1, ATG40, PDR5, DFR1, ENV9, SRL1, YTM1, RPS12, DIP5, RPL1A, GUP2, POC4, RPL5, RPS6A, RPS9A, ALD6, GLN1, RPL43A, YPR064W, ROX1,
TEF1, GRS2, NVJ2, RPL11A, ASN1, CYC3, CDC19, SSA1, EFB1, KTD1, DFP2, RPS8A, YBL044W, ECM13, YBL029C-A, RPL19B, RPL4A, BAP2, TEC1, UBX6, YCR024C-B, YDR524C-B, YGR035W-A, YIR018C-A, YLR156C-A,
YLR285C-A, CMC4, AMK1, YOR032W-A, COA2, SPO24, YJL047C-A, YLR159C-A, YDR524W-C

lacZ - wt vs TF mutant (indirect evidence; Kennedy 1999, PMID 10209263). Strain RZ53-6. Condition: SC medium+glucose; aerobic growth conditions. Genes negatively regulated (1):
ERG9

lacZ - wt vs TF mutant (indirect evidence; Fujiwara 1999, PMID 10487921). Strain S288c. Condition: Yeast cells grown in YM10 medium (10% dextrose, 1.25% yeast extract and 1.25% malt extract) in aerobic conditions. Genes negatively regulated (1):
ATF1

lacZ - wt vs TF mutant (indirect evidence; Sokolíková 2000, PMID 11104700). Strain S288c. Condition: Lactate + O2 - Yeast cells were grown in SM media containing lactate under aerobic conditions. Genes negatively regulated (1):
AAC3

Northern blot - wt vs TF mutant (indirect evidence; Abramova 2001, PMID 11238402). Strain FY23. Condition: Exponential-phase cells grown in YPD medium under aerobic conditions. Genes negatively regulated (5):
HEM13, TIR1, TIR3, ANB1, DAN1

lacZ - wt vs TF mutant (indirect evidence; Jensen-Pergakes 2001, PMID 11489845). Strain RZ53-6. Condition: Cells grown in SC medium. Genes negatively regulated (2):
ARE1, ARE2

Western blot - wt vs TF mutant (indirect evidence; Jensen-Pergakes 2001, PMID 11489845). Strain RZ53-6. Condition: Cells grown to mid-log phase in YPD medium. Genes negatively regulated (1):
ARE2

Microarray analysis - wt vs TF mutant (indirect evidence; Kwast 2002, PMID 11741867). Strain JM43. Condition: Aerobiosis; cells grown in SSG-TEA (10 g/L galactose, 0.1% Tween 80, 20 mg/L ergosterol, 350 ppm silicone antifoam) or YPGalactose medium. Genes positively regulated (2):
PAU8, PAU24

Microarray analysis - wt vs TF mutant (indirect evidence; Kwast 2002, PMID 11741867). Strain JM43 / RZ53-6. Condition: Aerobiosis; cells grown in SSG-TEA (10 g/L galactose, 0.1% Tween 80, 20 mg/L ergosterol, 350 ppm silicone antifoam) or YPGalactose medium. Genes positively regulated (20):
IDP1, SDH4, GPP2, OXA1, LPD1, ERG4, CBP4, GUT2, KGD1, INO1, SDH1, PGM1, CYT2, COX12, ACO1, COX14, POR1, CIT1, ATP15, FUM1

Microarray analysis - wt vs TF mutant (indirect evidence; Kwast 2002, PMID 11741867). Strain JM43. Condition: Aerobiosis; cells grown in SSG-TEA medium (10 g/L galactose, 0.1% Tween 80, 20 mg/L ergosterol, 350 ppm silicone antifoam). Genes negatively regulated (5):
HEM13, ERG11, COX5B, ANB1, AAC3

Microarray analysis - wt vs TF mutant (indirect evidence; Kwast 2002, PMID 11741867). Strain JM43. Condition: Aerobiosis; cells grown in YPGalactose medium. Genes negatively regulated (7):
HEM13, ERG11, NCP1, COX5B, ANB1, HMG2, AAC3

Microarray analysis - wt vs TF mutant (indirect evidence; Kwast 2002, PMID 11741867). Strain RZ53-6. Condition: Aerobiosis; cells grown in YPGalactose medium. Genes negatively regulated (1):
OLE1

Microarray analysis - wt vs TF mutant (indirect evidence; Kwast 2002, PMID 11741867). Strain RZ53-6. Condition: Aerobiosis; cells grown in SSG-TEA medium (10 g/L galactose, 0.1% Tween 80, 20 mg/L ergosterol, 350 ppm silicone antifoam). Genes negatively regulated (1):
NCP1

Microarray analysis - wt vs TF mutant (indirect evidence; Kwast 2002, PMID 11741867). Strain JM43. Condition: Aerobiosis; cells grown in SSG-TEA (10 g/L galactose, 0.1% Tween 80, 20 mg/L ergosterol, 350 ppm silicone antifoam) or YPGalactose medium. Genes negatively regulated (4):
CWP2, CWP1, TIR2, TIP1

Microarray analysis - wt vs TF mutant (indirect evidence; Kwast 2002, PMID 11741867). Strain JM43 / RZ53-7. Condition: Aerobiosis; cells grown in SSG-TEA (10 g/L galactose, 0.1% Tween 80, 20 mg/L ergosterol, 350 ppm silicone antifoam) or YPGalactose medium. Genes negatively regulated (1):
VPS16

Microarray analysis - wt vs TF mutant (indirect evidence; Kwast 2002, PMID 11741867). Strain JM43 / RZ53-8. Condition: Aerobiosis; cells grown in SSG-TEA (10 g/L galactose, 0.1% Tween 80, 20 mg/L ergosterol, 350 ppm silicone antifoam) or YPGalactose medium. Genes negatively regulated (1):
GYP6

Microarray analysis - wt vs TF mutant (indirect evidence; Becerra 2002, PMID 11929514). Strain aGH1. Condition: Cells grown in complete medium with 0.5% glucose in aerobic conditions. Genes negatively regulated (27):
DUR12, LSB5, PRR2, SIR4, CHL4, MOR1, ECM11, CYC7, YER079W, YER181C, OLE1, ALK1, ERG25, YGR265W, GPA1, CUP1-1, CUP1-2, YHR145C, COX5B, FAT3, DBP7, RPC37, TMA10, YOL106W, MGM1,
MOT1, YBR051W

lacZ - wt vs TF mutant (indirect evidence; Jensen 2002, PMID 12051835). Strain S288c. Condition: low iron minimal medium (SD-LF) supplemented with iron. Genes negatively regulated (2):
SMF3, FET4

lacZ - wt vs TF mutant (indirect evidence; Waters 2002, PMID 12095998). Strain BY4743. Condition: Aerobiosis; cells grown aerobically in metal-replete (50 microM iron, 50 microM zinc) CSD medium. Genes negatively regulated (2):
ANB1, FET4

lacZ - wt vs TF mutant (indirect evidence; Waters 2002, PMID 12095998). Strain BY4743. Condition: Anaerobiosis; cells grown anaerobically in metal-replete (50 microM iron, 50 microM zinc) CSD medium. Genes negatively regulated (1):
ANB1

lacZ - wt vs TF mutant (indirect evidence; Waters 2002, PMID 12095998). Strain BY4743. Condition: Cells grown aerobically to mid-log phase in CSD medium supplemented with 0.1-100 microM iron (FeCl3). Genes negatively regulated (1):
FET4

lacZ - wt vs TF mutant (indirect evidence; Waters 2002, PMID 12095998). Strain BY4743. Condition: Cells grown aerobically to mid-log phase in CSD medium supplemented with 0.1-100 microM zinc (ZnCl2). Genes negatively regulated (1):
FET4

lacZ - wt vs TF mutant (indirect evidence; Wong 2003, PMID 12614847). Strain S288c. Condition: Oxidative stress, Exponential-phase cells cultivated in SC medium supplemented with 250 micrograms/mL of D-ALA. Genes negatively regulated (1):
TSA2

CAT - wt vs mutant promoter sequence (indirect evidence; Gardocki 2003, PMID 12890676). Strain S288c. Condition: YPD medium; mid-log phase. Genes negatively regulated (1):
PIS1

Northern blot - wt vs TF mutant (indirect evidence; Sertil 2003, PMID 14530431). Strain FY23. Condition: YPD or SC media; Cells were grown under anaerobic and aerobic conditions; Anaerobic cultures were harvested in late log phase after 90 min of anaerobic growth. Genes negatively regulated (1):
ANB1

lacZ - wt vs TF mutant (indirect evidence; Kolaczkowski 2004, PMID 15302821). Strain BY4742. Condition: Mid-log phase; synthetic complete medium. Genes negatively regulated (1):
SUR2

lacZ - wt vs TF mutant (indirect evidence; Kolaczkowski 2004, PMID 15302821). Strain BY4742. Condition: Mid-log phase; synthetic complete medium. Genes positively regulated (1):
LAG1

CAT - wt vs mutant promoter sequence (indirect evidence; Gardocki 2005, PMID 15755922). Strain S288c. Condition: Synthetic medium 3% glycerol. Genes positively regulated (1):
PIS1

lacZ - wt vs TF mutant (indirect evidence; Klinkenberg 2005, PMID 15821125). Strain S288c. Condition: cells grown aerobically to mid log phase. Genes negatively regulated (1):
ANB1

Northern blot - wt vs TF overexpression (indirect evidence; Keng 1992, PMID 1588959). Strain S288c. Condition: in Δhem1Δhap1 cells, supplemented with δ-ALA (heme-sufficient and aerobic conditions). Genes negatively regulated (1):
HEM13

lacZ - wt vs TF mutant (indirect evidence; Keng 1992, PMID 1588959). Strain S288c. Condition: cells grown aerobically to mid log phase in synthetic glucose medium. Genes negatively regulated (1):
ANB1

lacZ - wt vs TF mutant (indirect evidence; Klinkenberg 2006, PMID 16835445). Strain MZ233-20. Condition: Cells were grown aerobically in SC-uracil. Genes negatively regulated (3):
RNR4, RNR3, RNR2

lacZ - wt vs TF mutant (indirect evidence; Klinkenberg 2006, PMID 16835445). Strain MZ233-20. Condition: Cells were grown overnight anaerobically. Genes negatively regulated (2):
RNR3, RNR2

Northern blot - wt vs TF mutant (indirect evidence; Turi 1992, PMID 1730736). Strain S288c. Condition: Semianaerobic - Cultures were grown semianaerobically in YEPD (90 rpm at 30C in non-baffled flasks). Genes negatively regulated (1):
ERG11

lacZ - wt vs TF mutant (indirect evidence; Camarasa 2007, PMID 17345583). Strain S288c. Condition: YPD medium; mid-log phase. Genes negatively regulated (1):
FRD1

Microarray analysis - WT vs TF Deletion (indirect evidence; Kelley 2009, PMID 19503593). Strain BY4741. Condition: Single colony overnight growth in 10 mL of YPD at 30°C resuspended in 100 mL of YPD media at an OD600 of 0.1 and placed in an orbital shaker at 30°C. Yeast cells grown to OD600 0.6 and treated with 0.1 mM H2O2 for 45 minutes. Transcription factor gene deletion. Genes positively regulated (31):
RPL41B, PAU2, FCY22, PET122, MTE1, SDA1, YHL050C, CRP1, RPN10, SNP1, MET30, TIM44, YJL027C, NPA3, GRR1, EBP2, TOA2, PAU17, PDC5, RSO55, RPS30A, YML053C, RPL15B, YMR158C-A, ATM1,
RIO1, RPS30B, PMA2, RRP15, SLA1, YHC3

Microarray analysis - wt vs TF mutant (indirect evidence; Kelley 2009, PMID 19503593). Strain BY4741. Condition: YPD 30.C 0.1 mM H2O2. Genes positively regulated (3):
XBP1, YPR015C, ROX1

Northern blot - wt vs TF mutant (indirect evidence; Castro-Prego 2009, PMID 19807692). Strain S288c. Condition: YPD medium; mid-log phase. Genes negatively regulated (1):
IXR1

Northern blot - wt vs TF mutant (indirect evidence; Montañés 2011, PMID 21299653). Strain S288c. Condition: 0,4M NaCl. Genes negatively regulated (1):
ERG11

lacZ - wt vs TF mutant (indirect evidence; Kołaczkowska 2012, PMID 22129104). Strain S288c. Condition: YPD medium; mid-log phase. Genes negatively regulated (1):
RTA1

lacZ - wt vs TF mutant (indirect evidence; Lowry 1990, PMID 2233724). Strain S288c. Condition: YPD medium; mid-log phase. Genes negatively regulated (1):
ANB1

RT-PCR - wt vs TF mutant (indirect evidence; Denby 2012, PMID 22355134). Strain S288c. Condition: Normoxia. Genes negatively regulated (1):
ROX1

Northern blot - wt vs TF mutant (indirect evidence; Liu 2013, PMID 22703342). Strain S288c. Condition: YPD medium - 0.5% O2. Genes negatively regulated (1):
COX5B

Northern blot - wt vs TF mutant (indirect evidence; Martínez-Montañés 2013, PMID 23435728). Strain S288c. Condition: Pheromone exposure. Genes negatively regulated (2):
FUS1, AGA1

Northern blot - wt vs TF mutant (indirect evidence; Martínez-Montañés 2013, PMID 23435728). Strain S288c. Condition: salt stress (NaCl shock). Genes negatively regulated (3):
ATO3, ZRT1, PHD1

Northern blot - wt vs TF mutant (indirect evidence; Martínez-Montañés 2013, PMID 23435728). Strain S288c. Condition: 0,4M NaCl. Genes negatively regulated (1):
PDH1

Northern blot - wt vs TF mutant (indirect evidence; Hodge 1989, PMID 2546055). Strain S288c. Condition: YPD medium; mid-log phase. Genes negatively regulated (1):
COX5B

RT-PCR - wt vs TF mutant (indirect evidence; Caetano 2015, PMID 26063801). Strain S288c. Condition: SC medium 25 microM CdCl2. Genes negatively regulated (2):
ARN2, TIS11

lacZ - wt vs TF mutant (indirect evidence; Trueblood 1988, PMID 2847035). Strain S288c. Condition: YPD medium; mid-log phase. Genes negatively regulated (1):
COX5B

lacZ - wt vs TF mutant (indirect evidence; Trueblood 1988, PMID 2852136). Strain S288c. Condition: SD medium; mid-log phase. Genes negatively regulated (2):
COX5B, ANB1

RT-PCR - wt vs TF mutant (indirect evidence; Zhang 2017, PMID 28830930). Strain W303. Condition: YEP medium + 2% glucose. Genes negatively regulated (4):
SDH1, HAP4, SDH2, CIT1

RNA-seq - wt vs TF mutant (indirect evidence; Liu 2019, PMID 30030154). Strain BY4741. Condition: 6% ethanol with 120 g/L glucose. Genes positively regulated (7):
TKL2, COX9, GND2, ERG6, ADH2, TDH1, YKL096C-B

RNA-seq - wt vs TF mutant (indirect evidence; Liu 2019, PMID 30030154). Strain BY4741. Condition: 6% ethanol. Genes positively regulated (31):
TKL2, VBA3, COX9, YDR154C, ARG82, MNN10, MIG3, SUT1, YGR035C, PDC6, BTN2, SOL4, GND2, SLT2, MNN11, ERG3, MID2, ROM2, ERG6, ADH2, ADH1, SLG1, ATG41, TKL1, KRE6,
CDC19, COQ1, PDX3, TDH1, YKL096C-B, VMA9

RNA-seq - wt vs TF mutant (indirect evidence; Liu 2019, PMID 30030154). Strain BY4741. Condition: 6% ethanol. Genes negatively regulated (1):
MLS1

Northern blot - wt vs TF mutant (indirect evidence; Lowry 1988, PMID 3062365). Strain S288c. Condition: aerobic growth to mid-log phase; synthetic medium. Genes negatively regulated (2):
CYC7, ANB1

RT-PCR - wt vs TF mutant (indirect evidence; PMID 35837730). Strain FY2609 . Condition: SC medium. Genes negatively regulated (1):
ERG1

RT-PCR - wt vs TF mutant (indirect evidence; PMID 35837730). Strain FY2609 . Condition: SC medium + BPS (iron chelator). Genes negatively regulated (1):
ERG1

Western blot - wt vs TF mutant (indirect evidence; PMID 35837730). Strain FY2609 . Condition: SC medium. Genes negatively regulated (1):
ERG1

Western blot - wt vs TF mutant (indirect evidence; PMID 35837730). Strain FY2609 . Condition: SC medium + BPS (iron chelator). Genes negatively regulated (1):
ERG1

RT-PCR - wt vs TF mutant (indirect evidence; PMID 39480248). Strain S288C. Condition: YPD medium 24h fermentation. Genes negatively regulated (4):
ERG1, ERG11, ERG3, ERG2

Northern blot - wt vs TF mutant (indirect evidence; Deckert 1995, PMID 7565763). Strain S288c. Genes regulated, sign not stated (2):
HEM13, ANB1

 (Deckert 1995, PMID 7565763). Strain S288c. Genes regulated, sign not stated (1):
ROX1

lacZ - wt vs TF mutant (indirect evidence; Deckert 1995, PMID 7768429). Strain S288c. Condition: Anaerobiosis. Genes negatively regulated (1):
ROX1

Northern blot - wt vs TF mutant (indirect evidence; Kitagaki 1997, PMID 9363789). Strain S288c. Condition: Hypoxia. Genes negatively regulated (1):
TIR1

Northern blot - wt vs TF mutant (indirect evidence; Kwast 1997, PMID 9388292). Strain S288c. Condition: Semi Synthetic galactose (10g/L) medium with  0.1% Tween 80 (v/v), 20 mg of ergosterol, 350 ppm of silicone antifoam (per liter) - SSG-TEA. Genes negatively regulated (7):
HEM13, CPR1, CYC7, OLE1, ERG11, COX5B, ANB1

Microarray analysis - wt vs TF mutant (indirect evidence; Kwast 2002, PMID 11741867). Strain JM43 / RZ53-6. Condition: Aerobiosis; cells grown in SSG-TEA (10 g/L galactose, 0.1% Tween 80, 20 mg/L ergosterol, 350 ppm silicone antifoam) or YPGalactose medium. Genes negatively regulated (70):
ADH5, TSC10, CPR4, PMT5, GPM2, IPT1, EKI1, KGD2, UPC2, SUR2, RSC3, EMI2, VMA8, CYC7, HEM14, ERG28, SCS2, HSP12, GSY1, ERG26, ERG25, CTT1, ERG1, VMA10, ERG7,
OYE2, ERG9, POR2, GPP1, SOD1, GPM1, HAP4, UGP1, LAC1, ERG3, ERG27, YLR177W, MDL1, HAP1, CSR1, VMA6, ERG13, HMG1, TSA1, ERG6, ERG5, PGM2, ERG2, GAS3, SCS7,
RCE1, ERG24, CYB5, ARE2, ADH1, GPM3, DDR2, OST2, HEM15, HES1, PMT3, VMA4, ERR1, IDI1, PIS1, GPH1, CDC19, NRG2, HSP26, GIP2

Microarray analysis - wt vs TF mutant (indirect evidence; Ter Linde 2002, PMID 12112237). Strain CEN.PK113-7D. Condition: Steady-state chemostat cultures aerobically grown on mineral mediium containing 7.5 g/L glucose (growth-limiting nutrient). Genes negatively regulated (37):
HEM13, SUR2, EUG1, FRD1, CYC7, HEM14, GLC7, SPI1, ERG26, YGR035C, SCM4, GID10, RTS3, RTA1, YHK8, OYE2, COX5B, ANB1, DAN1, CWP1, LAC1, SML1, MLO1, FET4, CYB5,
YNR014W, TIR2, IRC23, ISU2, MCH5, FIT2, FIT3, DIP5, PIS1, FRT2, KTD1, AAC3

Microarray analysis - wt vs TF overexpression (indirect evidence; Chua 2006, PMID 16880382). Condition: Cells grown in selective medium supplemented with 2% raffinose before induction with 2% galactose for 3 h. Genes positively regulated (191):
PAU8, VID24, RAD16, PHO89, GEX1, KAR4, MGR1, FUS1, FRM2, ADY2, HSP30, FIG2, YCR102C, PAU3, SOR2, AIT1, YDL129W, RAM1, NUR1, YDL038C, RPT2, MLG1, CPP3, ENA2, ENA1,
NRG1, YDR124W, CPR1, HSP42, DIT1, PDR15, TSA2, HSP31, PAU10, PRB1, UBC8, FMP52, PRE1, MIG3, GPP2, SHC1, YER138W-A, MAG1, SPI1, THI5, PAU5, HSP12, IGD1, FAB1, PAU11,
MIG2, ATG1, RCK1, ARI1, PRM8, YGR035C, ACB1, DBF2, BTN2, THI4, ECL1, RTS3, MGA1, IMA1, ECM29, RTC3, HXT1, HXT5, YHR138C, SPS100, OYE2, CRG1, YHR210C, FLO5, PAU14,
CSS1, POT1, PRM5, SGA1, RNR3, PRM2, HIS6, DAL3, LYS1, PAU15, PAU1, YJL218W, ACO2, ASG7, FBP26, ROQ1, TAH11, SFC1, PAU16, UBA1, HOT13, FPT1, SRL3, PAU18, YCT1,
IRC19, PAU17, SSA2, YLR012C, ICT1, YLR108C, GID11, TFS1, BOP2, RSO55, ATG39, CWC24, TMA10, REH1, YLR456W, PAU4, YML083C, PRM6, HXT2, FMS1, TAP42, SRT1, SPG4, SPG5, GYL1,
ORA1, DSK2, DIA1, SNO4, PAU19, THI12, PRM1, ZWF1, YNL234W, YNL208W, YNL195C, CUZ1, YNL134C, YNL092W, AQR1, BOP3, EFM6, IDP3, YNR014W, AGA1, LYS9, YNR064C, YNR071C, HXT17, PAU6,
HPF1, ZPS1, GRE2, YOL131W, PHM7, YOL075C, OPI10, CIN5, RSB1, TMC1, LPX1, ATG40, PNS1, PDR10, YOR338W, PUT4, PRE10, FDH1, YOR389W, HSP33, HSP32, YPL278C, YPL277C, USV1, FMP40,
PRM3, GUP2, OYE3, PRM4, SSE1, YPR015C, ROX1, ACS1, SSA1, ATG8, FUS3, FIG1, HSP26, SIP4, SDH9, YPL276W

Microarray analysis - wt vs TF overexpression (indirect evidence; Chua 2006, PMID 16880382). Condition: Cells grown in selective medium supplemented with 2% raffinose before induction with 2% galactose for 3 h. Genes negatively regulated (287):
MRPS9, AMN1, DTR1, GDT1, BEM1, ARO4, MRPS5, TSC10, APE3, APA1, AGP1, SRD1, PMP1, RRP43, KIN82, HMRA1, HXT15, HO, PCL9, YDL144C, COX9, KNH1, ATP16, MCD1, MRH1,
PST1, AIM7, IPT1, SSS1, RLI1, TVP15, TMS1, CCW22, SAN1, SWI5, HOM2, MSS4, AHA1, ADR1, EXG2, PMP3, YFT2, HXT7, YPQ2, RVS167, SIP1, YDR444W, YHP1, SDC1, SNF1,
RIB3, ITR1, SAM2, GIN4, SNA2, HXT13, GLY1, YEF1, UTR2, RIP1, PMP2, GTT3, TIR1, ERG28, PIC2, RNR1, PRS2, DSE1, COX15, FTR1, PET122, COG3, BUR6, HXK1, SEC15,
YGL230C, VRG4, MCM6, RPL9A, SCS3, OLE1, SCW11, ALK1, PMA1, TFC4, ENV11, CLB6, MRPS35, ERG1, ATF2, CRH1, YHB1, PFK1, SCW4, ARN1, VMR1, RPL8A, RPL14B, GPA1, TDA3,
RRF1, GIC1, MSR1, COX23, EPT1, RTT107, MPC2, SOL3, SET5, SUC2, PAN6, ASG1, RPI1, HOS4, COX5B, CAB2, MAM33, IRR1, HXT9, INO1, YJL027C, CYC1, UTR1, MOG1, NNF1,
ILM1, STE6, YKT6, ASH1, PIR1, MRPL31, SRP21, CWP2, CWP1, MDH1, BLI1, FBA1, PHD1, ECM9, BCH2, YKR045C, MSA2, MRPL20, TVP38, PXL1, HSU1, FRE6, SMF3, MLO50, GAL2,
CCW12, YLR152C, UPS2, UPS1, MSS51, MAP1, HAP1, ELO3, COX8, VMA6, PDP3, NDI1, URA5, CUE4, AIM33, TDA9, CDC5, PLB2, ADI1, ERG5, CCS1, FET3, SEC14, PGM2, ASC1,
FPY1, RGM1, CLN1, TOM40, PFK2, GAS3, SKY1, FAA4, HOR7, MLO1, GFD1, PET111, SAP30, SCS7, ATR2, LIP1, ADH2, GAS1, FET4, EGT2, TOS6, PCL1, PDR17, ATX1, URE2,
ALG9, RAS2, RHO2, SUN4, YIP3, IDH1, HHT2, HHF2, PYP1, SIS1, NRM1, TIM23, RCF2, DSE4, DCP1, ADH1, ARG1, GPM3, RPS15, RPP2A, CMK2, HTZ1, PLB3, ALG6, TIR2,
YOR012W, IRC23, TOM6, ETT1, CYT1, NRT1, TGL5, ECM3, KTR1, RAS1, OST2, GET4, MRM1, ENV9, TUM1, SEC63, YOR268C, SLY41, SPS4, SFG1, FAA1, TYE7, MEK1, GDS1, YOR387C,
CLN2, VIK1, SRP68, KIP2, TBF1, HHO1, IDI1, HOS3, SUR1, PMA2, SWI1, CMR3, FCY1, ISR1, RPN7, NCE102, GPH1, ORC4, OPT2, BDH1, KTD1, RFT1, ACH1, HTA2, HHF1,
HHT1, CDS1, SCO1, RFS1, YRO2, ORC2, TIP1, TAT1, YBR071W, AAC3, GYP6, CSH1

Microarray analysis - WT vs TF Deletion (indirect evidence; Kelley 2009, PMID 19503593). Strain BY4741. Condition: Single colony overnight growth in 10 mL of YPD at 30°C resuspended in 100 mL of YPD media at an OD600 of 0.1 and placed in an orbital shaker at 30°C. Transcription factor gene deletion. Genes negatively regulated (3339):
PAU8, NHP6B, YBR090C, TIM12, PHO3, PHO5, PBY1, RXT2, YBR096W, VPS15, FES1, EXO84, SIF2, YMC2, VID24, SND3, CMD1, ALG1, YSA1, RAD16, LYS2, MUD1, GRS1, TFC1, PTC4,
TPS1, VMA2, OPY1, SHE3, CCZ1, HSL7, CKS1, MEC1, YBR137W, ATG42, IRA1, BMT2, MAK5, SUP45, ADH5, MRPS9, ARA1, TBS1, APD1, RIB7, ICS2, AMN1, IFA38, CDC28, TOS1,
YSY6, EXO5, ARL1, UBS1, TYR1, PEX32, SSE2, NPL4, SEC66, UMP1, ECM31, EHT1, FZO1, MBA1, RIM2, MED8, AIM4, MSI1, PGI1, YBR197C, TAF5, KTR4, BEM1, DER1, MCM7,
LDH1, KTR3, DUR12, ERV15, AME1, NGR1, SDS24, HPC2, YBP1, PYC2, YBR220C, PDB1, PCS60, MCX1, ROT2, OM14, SWC5, ARC40, VHC1, ABD1, PRP5, AAG1, VVS1, YBR242W, ALG7,
GPX2, ISW1, RRT2, ENP1, ARO4, MRPS5, SRB6, TRS20, MTC4, RIB5, POP4, SHG1, RGD1, MIC12, YPT10, TSC10, MRPL37, SDH8, EFM2, HSM3, UBX7, CHK1, PPS1, DUG2, MRPL27,
SSH1, APE3, YBR287W, APM3, SNF5, BSD2, CTP1, VBA2, PCA1, MAL31, COS2, CHA1, VAC17, PRD1, PEX34, KAR4, PBN1, LRE1, KTA1, POF1, EMC1, GLK1, GID7, ATG22, GFD2,
GRX1, LSB5, MXR2, RRP7, HIS4, AGP1, NFS1, BUD3, GBP2, SGF29, ILV6, STP22, LDB16, YCL002C, RER1, CDC10, YCP4, CIT2, SAT4, RVS161, ADP1, PGK1, CTO1, CWH43, MAK31,
HSP30, YCR023C, PMP1, RHB1, FEN2, RIM1, SYP1, RPS14A, BPH1, SNT1, RRP43, RBK1, TAF2, YCR043C, PER1, IMG1, ARE1, RSC6, THR4, CTR86, PWP2, YIH1, TAH1, TVS1, HCM1,
SED4, CPR4, IMG2, RSA4, SSK22, SOL2, ERS1, FUB1, PAT1, AHC2, TRX3, TUP1, CSM1, ABP1, FIG2, YCR090C, MSH3, CDC39, CDC50, OCA4, HMRA1, COS7, YDL241W, LRG1, AIM6,
PHO13, YPD1, GYP7, MFG1, OST4, BRE4, HO, GCS1, SHS1, WHI4, DTD1, TIM22, GDH2, SHR3, YCX1, ACK1, MRPL11, MGT1, GGC1, ASF2, SEC31, SNF3, NUS1, ARF1, UFD2,
RBS1, PPH22, YDL187C, VMA1, INH1, AIT1, PCL9, DLD2, GID12, AIR2, DLD1, PAR32, GLT1, UGA3, SFA1, NRP1, FAP7, CDC36, CDC9, DHH1, STE7, YDL158C, DMO2, CLB3, SAS10,
RPN5, LDB17, YDL144C, CCT4, CRD1, BPL1, ARF2, RDI1, PPH21, SRF1, STF1, VCX1, PCL2, CDC48, HNT1, YDL124W, SNA4, UBP1, EXP1, YFH1, CYK3, NUP84, IWR1, TRM3, RRP42,
